A KEGG ortholog group

## Reactions catalysed
- 4-Sulfobenzyl alcohol + NAD+ <=> 4-Sulfobenzaldehyde + NADH + H+ (R05271)

## Pathways
- Toluene degradation (map00623)
- Microbial metabolism in diverse environments (map01120)

## Functional classification
- Enzymes > 1. Oxidoreductases > 1.1  Acting on the CH-OH group of donors > 1.1.1  With NAD+ or NADP+ as acceptor > 1.1.1.257  this ortholog

The ortholog described above: 4-(hydroxymethyl)benzenesulfonate dehydrogenase
KEGG ortholog K19629
Symbol: tsaD1
EC: 1.1.1.257

## Cross-references
- COG: COG1012
- GO: 0018462

## References
- Junker F et al. Degradative pathways for p-toluenecarboxylate and p-toluenesulfonate and their multicomponent oxygenases in Comamonas testosteroni strains PSB-4 and T-2. Microbiology 142 ( Pt 9):2419-27 (1996) PMID:8828208
